butanesulfonate (cpd11596) in ModelSEED biochemistry

formula C4H9O3S, charge -1, mass 137.0; SMILES CCCCS(=O)(=O)[O-]; InChIKey QDHFHIQKOVNCNC-UHFFFAOYSA-M

Synonyms: 1-butane sulfonic acid; 1-butanesulfonate; 1-butanesulfonic acid; 1-butanesulfonic acid (1-); Butan-1-sulfonat; butane sulfonic acid; butane-1-sulfonate; butane-1-sulfonate(1-)

MetaCyc CPD-3744; ChEBI 61911; BiGG butso3

Formed in:
- H2O [inside] + ATP [inside] + butanesulfonate [outside] => ADP [inside] + Phosphate [inside] + H+ [inside] + butanesulfonate [inside] (rxn05512)
- butanesulfonate [inside] <=> butanesulfonate [outside] (rxn08182)
- H+ [outside] + butanesulfonate [outside] <=> H+ [inside] + butanesulfonate [inside] (rxn12559)
Consumed in:
- O2 + FMNH2 + butanesulfonate => H2O + FMN + Sulfite + Butanal (rxn08470, EC 1.14.14.5)